Organism: Escherichia coli (strain SMS-3-5 / SECEC)

Sub-pathway: 5-phospho-alpha-D-ribose 1-diphosphate from D-ribose 5-phosphate (route II)
Step 3 of 3: Ribose 1,5-bisphosphate phosphokinase PhnN, gene phnN (EcSMS35_4560), UniProt B1LPR3, EC 2.7.4.23
  alpha-D-ribose 1,5-bisphosphate + ATP = 5-phospho-alpha-D-ribose 1-diphosphate + ADP [RHEA:20109]
  Function: Catalyzes the phosphorylation of ribose 1,5-bisphosphate to 5-phospho-D-ribosyl alpha-1-diphosphate (PRPP).
  Evidence for the pathway: by sequence model

Pathway: 5-phospho-alpha-D-ribose 1-diphosphate biosynthesis (metabolic intermediate biosynthesis) in Escherichia coli (strain SMS-3-5 / SECEC).
